MNXR206427: reaction in the MetaNetX namespace

Reaction: L-leucine (MNXM1106761) + L-proline (MNXM114) + L-arginine (MNXM739527) = Prolyl-Leucyl-Arginine (MNXM1560734) + 2 H2O (WATER)
Mass and charge balanced.
Compounds:
- L-leucine (MNXM1106761; chebi:57427), C6H13NO2, charge 0, SMILES CC(C)C[C@H]([NH3+])C(=O)[O-]
- L-proline (MNXM114; chebi:60039), C5H9NO2, charge 0, SMILES O=C([O-])[C@@H]1CCC[NH2+]1
- L-arginine (MNXM739527; chebi:32682), C6H15N4O2, charge 1, SMILES NC(=[NH2+])NCCC[C@H]([NH3+])C(=O)[O-]
- Prolyl-Leucyl-Arginine (MNXM1560734; vmhM:proleuarg), C17H33N6O4, charge 1, SMILES CC(C)CC(N=C(O)C1CCCN1)C(O)=NC(CCCNC(N)=[NH2+])C(=O)O
- H2O (WATER; mnx:WATER), H2O, charge 0, SMILES [H]O[H]

The same reaction in each source database:
- VMH PROLEUARGr: 2 Water + Prolyl-Leucyl-Arginine => L-arginine + L-leucine + L-proline
